Pathway figure: Visualization of CAC-related genes and their functional cross-talks
Paper: Unlocking Prognostic Genes and Multi-Targeted Therapeutic Bioactives from Herbal Medicines to Combat Cancer-Associated Cachexia: A Transcriptomics and Network Pharmacology Approach. Subramanian Muthamil, et al. Int J Mol Sci. 2024 Jan;25(1). PMC10778733, F3
Possible Homo sapiens genes, matched automatically to the figure's text: TOLLIP, SELPLG, GSK3B, ORM1, RELA, NR3C1, HDAC3, NOS2, IKBKG, NGFR, NTF3, STAT3, MAP3K14, MMP9, SNCA, TNF, VTN, CHUK, NFKB1, TP53, NLRP3, EIF2AK3, BIRC3, CCR2, QPCT, LTBP1, SLC5A1, HNRNPU, ACE, PLG, TLR4, MYLK, CAPNS1, SELP, IGFBP3, AREG, SIRT1, ANKRD11, SERPINE1, ADRB2, PPARG, CAPN1, SORT1, IKBKB, PLAT, GNAS

Caption: Visualization of CAC-related genes and their functional cross-talks. Colored lines between the genes indicate several types of interacting evidence. Orange—physical interaction; periwinkle—co-expression; sky blue—involvement in pathways; green-genetic interaction; blue color—localization
